C1b-C5a:*-S2a:C1b+O1a-C1b+O5a
KEGG reaction class RC00644 (atom-type changes at the reaction centre, the different atoms and the matched atoms)

Substrate-product pairs
  (S)-3-Hydroxy-3-methylglutaryl-CoA / (R)-Mevalonate

Reactions
  (R)-Mevalonate + CoA + 2 NAD+ <=> (S)-3-Hydroxy-3-methylglutaryl-CoA + 2 NADH + 2 H+ (R02081)
  (R)-Mevalonate + CoA + 2 NADP+ <=> (S)-3-Hydroxy-3-methylglutaryl-CoA + 2 NADPH + 2 H+ (R02082)

Pathways
  Terpenoid backbone biosynthesis (rn00900)
  Metabolic pathways (rn01100)
  Biosynthesis of secondary metabolites (rn01110)

Orthologs
  hydroxymethylglutaryl-CoA reductase (NADPH) [EC:1.1.1.34] (K00021)
  hydroxymethylglutaryl-CoA reductase [EC:1.1.1.88] (K00054)
